Caption: Signaling pathway model of leptin in EA.hy926 endothelial cells.
Paper: Leptin-Induced Angiogenesis of EA.Hy926 Endothelial Cells via the Akt and Wnt Signaling Pathways In Vitro and In Vivo. Fei Yu, et al. Front Pharmacol. 2019;10:1275. PMC6836761, F9
Pathway figure: Signaling pathway model of leptin in EA.hy926 endothelial cells
